Organism: Homo sapiens
Source: CORUM
Cell line: HeLa cells
Purification: molecular sieving
Reference: PMID 9651580

Subunits (2):
- RAD50 (RAD50 double strand break repair protein): DNA repair protein RAD50
- MRE11 (MRE11 double strand break repair nuclease): Double-strand break repair protein MRE11

Complex: R/M complex (RAD50-MRE11 complex)
Mre11 by itself has 3' to 5' exonuclease activity that is increased when Mre11 is in a complex with Rad50.
Functions: DNA binding; nucleus; DNA repair; DNA damage response; chromosome organization
